Curated chemical-gene interactions, Comparative Toxicogenomics Database
Organism: Phalacrocorax carbo

The compound results in increased expression of mRNA:
- CYP1A4, CYP1A5 (PMID 16679348)

Compound: 1,2,3,4,7,8-hexachlorodibenzofuran (MeSH C051412)
